(+)-Bornyl-diphosphate (cpd02038) in ModelSEED biochemistry

formula C10H17O7P2, charge -3, mass 312.0; SMILES CC1(C)C2CCC1(C)[C@@H](OP(=O)([O-])OP(=O)([O-])[O-])C2; InChIKey VZPAJODTZAAANV-ZCUBBSJVSA-K

Synonyms: (+)-Bornyl diphosphate; (-)-bornyl-diphosphate; (2S)-1,7,7-trimethylbicyclo[2.2.1]heptan-2-yl diphosphate; (2S,4R)-bornyl diphosphate

KEGG C03190; MetaCyc +-bornyl-diphosphate, --bornyl-diphosphate, CPD-14038; ChEBI 57293

Formed in:
- Geranyldiphosphate => (+)-Bornyl-diphosphate (rxn01469, EC 5.5.1.22, 5.5.1.8)
Consumed in:
- H2O + (+)-Bornyl-diphosphate => PPi + d-Borneol (rxn12170, EC 3.1.3.-, 3.1.7.3)
- H2O + (+)-Bornyl-diphosphate => PPi + (-)-Borneol (rxn20208, EC 3.1.3.-)